Organism: Homo sapiens
Cofactors: FAD
EC: 1.1.99.1

Reactions catalysed
Choline + Acceptor => Betaine aldehyde + Reduced acceptor
Choline + Acceptor => Betaine + Reduced acceptor
Choline => Betaine

Enzyme or complex: Choline dehydrogenase, mitochondrial (CHDH, UniProt Q8NE62)